Possible Homo sapiens genes, matched automatically to the figure's text: GDNF, RET, SRC, LYN

Caption: Glial cell line-derived neurotrophic factor can signal through activation of Src kinases in SSCs. The GDNF can promote cell cycle progression via activation of Src family kinases (SFKs) such as Src, Yes, Fyn and Lyn. The SFKs further activate a PI3K/Akt pathway, which ultimately leads to an increase in N-myc gene expression (from )
Paper: Regulation of the Spermatogonial Stem Cell Niche. N Kostereva, et al. Reprod Domest Anim. ;43(Suppl 2):386-392. PMC2904914, F1
Pathway figure: Glial cell line-derived neurotrophic factor can signal through activation of Src kinases in SSCs
